farnesyl diphosphate transporter (3-hydroxy-3-methylglutaryl-CoA transporter, ?, UniProt Z0Z000)

Organism: Arabidopsis thaliana

Function
3-hydroxy-3-methylglutaryl-CoA transporter is a predicted transporter localized to the mitochondria inner membrane that is theorized to import 3-hydroxy-3-methylglutaryl-CoA into the mitochondrial matrix from the cytosol.

Transport
Farnesyl pyrophosphate: Chloroplast => Cytosol; transporter in Chloroplast